Equation: a 2'-deoxyribonucleoside 5'-triphosphate + 2 H2O = a 2'-deoxyribonucleoside 5'-phosphate + 2 phosphate + 2 H(+)
Participants:
- a 2'-deoxyribonucleoside 5'-triphosphate [2'-deoxyribonucleoside 5'-triphosphate(4−)]: CHEBI:61560; formula C5H8O12P3R, charge -4; SMILES *[C@H]1C[C@H](O)[C@@H](COP(=O)([O-])OP(=O)([O-])OP(=O)([O-])[O-])O1
- 2 x H2O [water]: CHEBI:15377; formula H2O, charge 0; SMILES O
- a 2'-deoxyribonucleoside 5'-phosphate [2'-deoxynucleoside 5'-monophosphate(2−)]: CHEBI:65317; formula C5H8O6PR, charge -2; SMILES *[C@H]1C[C@H](O)[C@@H](COP(=O)([O-])[O-])O1
- 2 x phosphate [hydrogenphosphate]: CHEBI:43474; formula HO4P, charge -2; SMILES O=P([O-])([O-])O
- 2 x H(+) [hydron]: CHEBI:15378; formula H, charge 1; SMILES [H+]
Reaction SMILES (left to right): *[C@H]1C[C@H](O)[C@@H](COP(=O)([O-])OP(=O)([O-])OP(=O)([O-])[O-])O1.[H]O[H].[H]O[H]>>*[C@H]1C[C@H](O)[C@@H](COP(=O)([O-])[O-])O1.O=P([O-])([O-])O.O=P([O-])([O-])O.[H+].[H+]
Status: approved, chemically balanced.
General form of 6 reaction(s):
- dATP + 2 H2O = dAMP + 2 phosphate + 2 H(+) (RHEA:64924)
- dGTP + 2 H2O = dGMP + 2 phosphate + 2 H(+) (RHEA:64932)
- dCTP + 2 H2O = dCMP + 2 phosphate + 2 H(+) (RHEA:64944)
- dTTP + 2 H2O = dTMP + 2 phosphate + 2 H(+) (RHEA:64956)
- dUTP + 2 H2O = dUMP + 2 phosphate + 2 H(+) (RHEA:64964)
- 8-oxo-dGTP + 2 H2O = 8-oxo-dGMP + 2 phosphate + 2 H(+) (RHEA:64976)

Literature: PMID:15576788

Enzyme classification: EC 3.6.1.5, apyrase
Cross-references: MetaCyc RXN-14024; KEGG R10443
Comment: Multi-step reaction: RHEA:64916 and RHEA:64920.
Rhea entry RHEA:64912.
